Organism: Microcystis aeruginosa (strain NIES-843 / IAM M-2473)

Sub-pathway: L-leucine from 3-methyl-2-oxobutanoate
Step 1 of 4: 2-isopropylmalate synthase, gene leuA (MAE_54460), UniProt B0JGK2, EC 2.3.3.13
  3-methyl-2-oxobutanoate + acetyl-CoA + H2O = (2S)-2-isopropylmalate + CoA + H(+) [RHEA:21524]
  Cofactors: Mn(2+)
  Location: Cytoplasm
  Evidence for the pathway: by sequence model
Step 2 of 4: 3-isopropylmalate dehydratase large subunit, gene leuC (MAE_53130), UniProt B0JY97, EC 4.2.1.33
  (2R,3S)-3-isopropylmalate = (2S)-2-isopropylmalate [RHEA:32287]
  Cofactors: [4Fe-4S] cluster
  Function: Catalyzes the isomerization between 2-isopropylmalate and 3-isopropylmalate, via the formation of 2-isopropylmaleate.
  Evidence for the pathway: by sequence model

Pathway: L-leucine biosynthesis (amino-acid biosynthesis) in Microcystis aeruginosa (strain NIES-843 / IAM M-2473).
